Organism: Escherichia coli K-12 MG1655

Protein: Uncharacterized J domain-containing protein DjlB (djlB, b0646, UniProt P77381)